RHEA:84115: 8-methyl-3-oxononanoyl-[ACP] + dihydroxyacetone phosphate = [4-(6-methylheptanoyl)-5-oxo-2H-furan-3-yl]methyl phosphate + holo-[ACP] + H2O

Participants:
- 8-methyl-3-oxononanoyl-[ACP]: GENERIC:20304; reactive part O-(S-8-methyl-3-oxononanoylpantetheine-4'-phosphoryl)-L-serine residue (CHEBI:233603)
- dihydroxyacetone phosphate [glycerone phosphate(2−)]: CHEBI:57642; formula C3H5O6P, charge -2; SMILES O=C(CO)COP(=O)([O-])[O-]
- [4-(6-methylheptanoyl)-5-oxo-2H-furan-3-yl]methyl phosphate [[4-(6-methylheptanoyl)-5-oxo-2,5-dihydrofuran-3-yl]methyl phosphate(2−)]: CHEBI:138604; formula C13H19O7P, charge -2; SMILES CC(C)CCCCC(=O)C1=C(COP(=O)([O-])[O-])COC1=O
- holo-[ACP]: GENERIC:9685; reactive part O-(pantetheine-4'-phosphoryl)-L-serine residue (CHEBI:64479)
- H2O [water]: CHEBI:15377; formula H2O, charge 0; SMILES O
Reaction SMILES (left to right): *N[C@@H](COP(=O)([O-])OCC(C)(C)[C@@H](O)C(=O)NCCC(=O)NCCSC(=O)CC(=O)CCCCC(C)C)C(*)=O.O=C(CO)COP(=O)([O-])[O-]>>CC(C)CCCCC(=O)C1=C(COP(=O)([O-])[O-])COC1=O.*N[C@@H](COP(=O)([O-])OCC(C)(C)[C@@H](O)C(=O)NCCC(=O)NCCS)C(*)=O.[H]O[H]
Status: approved, chemically balanced.
Cross-references: MetaCyc RXN-24803
Comment: Multi-step reaction: RHEA:84107 and RHEA:84111
Specific form of: a medium-chain 3-oxoacyl-[ACP] + dihydroxyacetone phosphate = a (4-alkanoyl-5-oxo-2,5-dihydrofuran-3-yl)methyl phosphate + holo-[ACP] + H2O (RHEA:84095)

Enzymes curated in Swiss-Prot (2 proteins, 2 organisms):
- Streptomyces griseus subsp. griseus (strain JCM 4626 / CBS 651.72 / NBRC 13350 / KCC S-0626 / ISP 5235): afsA, 2-oxo-3-(phosphooxy)propyl 3-oxoalkanoate synthase (B1VN93; physiological direction left-to-right; experimental; PMID:17277085)
- Streptomyces griseus: afsA, 2-oxo-3-(phosphooxy)propyl 3-oxoalkanoate synthase (P18394; physiological direction left-to-right; by similarity)

Literature: PMID:17277085
